Reaction: H+ + NADPH + O2 + 2 N-(omega)-Hydroxyarginine <-> NADP+ + 2 L-Citrulline + 2 Nitric oxide (SABIO-RK)